Category: Malignant gliomas
Organism: Homo sapiens
Source: UniProt tissue, tissue

Members (5):
ANPEP, CHN2, LGI1, LRRN2, RNF20